SETD9 (Homo sapiens): relations recorded in Comparative Toxicogenomics Database
Pathway Commons computed the links between genes from records about chemicals. Many just mean that two genes share a chemical or a treatment in the cited papers.

SETD9 has its expression controlled by NOG [PMID 27188386].
SETD9 is affected by 2,3,7,8-tetrachlorodibenzodioxine [PMID 17101203]; acrylamide [PMID 32763439]; aflatoxin B1 [PMID 27153756]; all-trans-retinoic acid [PMID 33167477]; benzo[a]pyrene [PMID 27901495]; bisphenol A [PMID 31601247]; copper(II) sulfate [PMID 19549813]; cyclosporin A [PMID 20106945, 25562108, 27989131]; decabromodiphenyl ether [PMID 24834073]; dicrotophos [PMID 28302478]; dorsomorphin [PMID 27188386]; fulvestrant [PMID 31601247]; thimerosal [PMID 27188386]; tunicamycin [PMID 22378314]; valproic acid [PMID 23179753, 25979313, 26272509, 27188386]; vorinostat [PMID 27188386].